Complex: WDR20-USP46-UAF1 complex
Species: Homo sapiens
Database: CORUM
Description: This complex is not involved in the Fanconi anemia DNA repair pathway.
Functions: protein deubiquitination
Cell line: HeLa cells
Purification: anti tag coimmunoprecipitation
Reference: PMID 20147737

Subunits (3):
- USP46 (ubiquitin specific peptidase 46): Ubiquitin carboxyl-terminal hydrolase 46
- WDR20 (WD repeat domain 20): WD repeat-containing protein 20
- WDR48 (WD repeat domain 48): WD repeat-containing protein 48
